Possible Homo sapiens genes, matched automatically to the figure's text: C2, CDH1, BAX, CCNB1, CDK2, CDK1, CCNA1
Possible Mus musculus genes, matched automatically to the figure's text: C2, Cdh1, Bax, Ccnb1, Cdk2, Cdk1, Ccna1

Caption: Schematic diagram of STC2 inhibiting EMT and inducing apoptosis of TNBC cells through MAPK signalling pathway.
Paper: Marine-Derived Stichloroside C2 Inhibits Epithelial–Mesenchymal Transition and Induces Apoptosis through the Mitogen-Activated Protein Kinase Signalling Pathway in Triple-Negative Breast Cancer Cells. Chuang Cui, et al. J Oncol. 2022;2022:6449984. PMC9124082, F7
Pathway figure: Marine-Derived Stichloroside C2 Inhibits Epithelial–Mesenchymal Transition and Induces Apoptosis through the Mitogen-Activated Protein Kinase Signalling Pathway in Triple-Negative Breast Cancer Cells
